A compound

Properties:
- Formula: C28H40O10
- Exact mass: 536.2621
- Mol weight: 536.61

Reactions:
- 2alpha-Hydroxytaxusin + [Reduced NADPH---hemoprotein reductase] + Oxygen <=> this compound + [Oxidized NADPH---hemoprotein reductase] + H2O (R13018, EC 1.14.14.182)
- 7beta-Hydroxytaxusin + [Reduced NADPH---hemoprotein reductase] + Oxygen <=> this compound + [Oxidized NADPH---hemoprotein reductase] + H2O (R13020, EC 1.14.14.183)

Name of this compound: 2alpha,7beta-Dihydroxytaxusin
KEGG compound C22521

Cross-references:
- PubChem: 497619880
